CPD-17296 (cpd36909) in ModelSEED biochemistry

formula C26H45O10R, charge 0; SMILES *C(=O)OC[C@H](CO[C@@H]1O[C@H](CO)[C@H](O)[C@H](O)[C@H]1O)OC(=O)CCCCC/C=C\CCCCCCCC

Synonyms: 1-acyl,2-(7Z)-hexadecenoate-monogalactosyldiacylglycerol

MetaCyc CPD-17296

Formed in:
- O2 + 2 H+ + 2 Reduced-ferredoxins + CPD-17295 <=> 2 H2O + 2 Oxidized-ferredoxins + CPD-17296 (rxn42253)
Consumed in:
- O2 + 2 H+ + 2 Reduced-ferredoxins + CPD-17296 <=> 2 H2O + 2 Oxidized-ferredoxins + CPD-17297 (rxn48198)